RHEA:23808: (S)-scoulerine 9-O-methyltransferase

Enzyme classification: EC 2.1.1.117, (S)-scoulerine 9-O-methyltransferase
Equation: (S)-scoulerine + S-adenosyl-L-methionine = (S)-tetrahydrocolumbamine + S-adenosyl-L-homocysteine + H(+)
Participants:
- (S)-scoulerine: CHEBI:17129; formula C19H21NO4, charge 0; SMILES COc1cc2c(cc1O)[C@@H]1Cc3ccc(OC)c(O)c3CN1CC2
- S-adenosyl-L-methionine [S-adenosyl-L-methionine zwitterion]: CHEBI:59789; formula C15H23N6O5S, charge 1; SMILES C[S+](CC[C@H]([NH3+])C(=O)[O-])C[C@H]1O[C@@H](n2cnc3c(N)ncnc32)[C@H](O)[C@@H]1O
- (S)-tetrahydrocolumbamine: CHEBI:17772; formula C20H23NO4, charge 0; SMILES COc1cc2c(cc1O)[C@@H]1Cc3ccc(OC)c(OC)c3CN1CC2
- S-adenosyl-L-homocysteine [S-adenosyl-L-homocysteine zwitterion]: CHEBI:57856; formula C14H20N6O5S, charge 0; SMILES Nc1ncnc2c1ncn2[C@@H]1O[C@H](CSCC[C@H]([NH3+])C(=O)[O-])[C@@H](O)[C@H]1O
- H(+) [hydron]: CHEBI:15378; formula H, charge 1; SMILES [H+]
Reaction SMILES (left to right): [H][C@@]12CC3=C(CN1CCC1=C2C=C(O)C(OC)=C1)C(O)=C(OC)C=C3.C[S+](CC[C@H]([NH3+])C(=O)[O-])C[C@H]1O[C@@H](N2C=NC3=C2N=CN=C3N)[C@H](O)[C@@H]1O>>[H][C@@]12CC3=C(CN1CCC1=C2C=C(O)C(OC)=C1)C(OC)=C(OC)C=C3.NC1=NC=NC2=C1N=CN2[C@@H]1O[C@H](CSCC[C@H]([NH3+])C(=O)[O-])[C@@H](O)[C@H]1O.[H+]
Status: approved, chemically balanced.
Gene Ontology function: GO:0030777 (S)-scoulerine 9-O-methyltransferase activity
Cross-references: MetaCyc 2.1.1.117-RXN; KEGG R03835

Enzymes curated in Swiss-Prot (6 proteins, 2 organisms):
- Papaver somniferum (Opium poppy): OMT2B, Probable scoulerine-9-O-methyltransferase OMT2B (A0A2S1WBY6; physiological direction left-to-right; by similarity); OMT3B, Probable scoulerine-9-O-methyltransferase OMT3B (A0A2S1WC15; physiological direction left-to-right; by similarity); SOMT2, Scoulerine-9-O-methyltransferase 2 (I3PLQ6; physiological direction left-to-right; experimental; PMID:22535422); SOMT3, Scoulerine-9-O-methyltransferase 3 (I3PLQ7; physiological direction left-to-right; experimental; PMID:22535422); SOMT1, Scoulerine-9-O-methyltransferase 1 (I3V6A7; physiological direction left-to-right; experimental; PMID:22535422, PMID:22653730)
- Coptis japonica (Japanese goldthread): SMT, (S)-scoulerine 9-O-methyltransferase (Q39522)

Literature: PMID:20689233, PMID:7719631, PMID:22535422
